SUGIO_AZC_UP
Arabidopsis thaliana, PlantGSEA

Up-regulated by AZC (Dataset1 PubmedID:19244141)

Collection: Literature

Genes (259):
AT1G51620, AT1G35210, AT5G09430, ROH1, ACS2, AT1G56060, AT2G32020, AT5G40180, AT5G03390, SAG20, SRO2, LECRKA4.2, BEH3, DIC2, CCR3, TDR1, AT2G14850, AT3G60540, WRKY27, AT2G41640, CGA1, AT1G22810, AT3G01830, AT3G46110, AT4G28703,
WRKY7, MC8, IGMT2, RDUF2, AT3G48450, AT1G67920, AT1G05575, AT5G64870, AT1G68330, AT1G80280, CRK11, AT5G22530, AT3G25610, AT1G76970, PERK9, AT2G36690, AT1G20823, AT1G19310, AT5G22390, WRKY33, CNGC19, AT1G67470, AT5G38310, HIR2, AT3G47550,
WAKL2, MEE16, AT1G68440, WRKY11, FC1, WRKY17, AT5G02220, AT5G44910, SYP122, AT5G62860, GPT2, AT5G44060, AT2G46150, AT3G25210, AT3G57450, SPP, AT3G50650, LECRKA4.1, AT2G41410, AT3G19970, AT1G51820, PIRL1, AT1G06630, p24delta5, AT5G47050,
AT2G39650, AT3G53600, AT2G31730, AT3G05320, AT5G46295, AT4G25030, AT4G25390, AT1G24140, NUDX25, GA2OX2, WRKY30, NRT2.6, HLECRK, JAZ5, TCH3, AT5G46780, UBC16, EXO70H1, AT1G69840, CRF6, ZAT11, PP2-A15, AT5G53590, CCR2, ERF3,
AT2G14290, XTH18, SMB, AT1G07160, EDA39, MYB77, GPT, AT3G17130, AT5G52670, PERK1, RHL41, SDR5, GSTU5, ZAT6, COBL8, AT4G32020, CML11, FH8, ERF13, AT1G59910, AT5G09800, ACA.l, AT1G15430, AT3G59080, AT3G15680,
PTI1-4, AT1G63750, AT1G56345, AT5G42830, ADT4, ATGSTF13, AT1G54890, AT5G07730, AT4G14420, GATA5, AR781, SAUR21, CAD1, AT4G28350, AT2G32030, AT4G30450, RAV2, RBOHD, EXO70H2, B120, NHL3, GPAT1, AT3G19030, WRKY15, AT4G40080,
NUDT7, UGT71C5, EDS5, AT5G12340, AT4G29780, AT4G24380, AT1G21010, GILP, AT2G03110, AT3G51990, AT5G14700, AT4G24160, AT1G51860, PROPEP3, AT2G46735, AT5G13200, AT4G27280, HSF A4A, AT3G13430, PER4, MKS1, ATCRT1, LBD41, RABH1c, AT5G11000,
AT5G67340, KUF1, AT1G19320, ENODL18, AT3G52800, PUB23, PP2C5, AT1G66780, IBR10, MYB7, STZ, GA2OX6, AT1G68340, SHB1, UCP5, RAP2.4, RPK1, GGT1, LECRKA4.3, WRKY22, AT5G16110, DLAH, AT4G33180, DOF1, S6K2,
CBP60G, AT3G03550, RBP47B, AT3G56880, WRKY6, AGC2-1, AT2G33710, NADK1, AT1G11050, AT4G29440, AT2G17740, DIC3, ERF-1, SOT16, AT3G53810, CML41, AT1G76070, GEA6, ERF6, AT1G47400, LOX4, UGT71B6, TET8, AT3G28850, AT2G31940,
CCR4, GATA1, AT1G07520, WRKY2, BIK1, SPL11, SZF1, AT1G13340, AT1G61360, PGSIP7, AGP10, AT1G19020, AT2G30540, A/N-InvD, AGK2, AT2G44370, AT2G38465, UGT84A2, AT2G39420, AT4G26120, CZF1, AT2G35910, AT5G22540, AT3G04220, MLO12,
SNM1, ZF1, AT3G01820, AT5G25930, AT5G41100, AT3G62960, AT4G33985, HMT-1, AT5G66650
